MNXR205924: reaction in the MetaNetX namespace

Reaction: cholesterol ester (MNXM1564118) + 1-Heptadecanoylglycerophosphoethanolamine (C17:0 Pe) (MNXM744824) = cholesterol (MNXM726122) + 1,2-distearoylphosphatidylethanolamine (MNXM733922)
Not balanced or not checked.
Compounds:
- cholesterol ester (MNXM1564118; vmhM:xolest2_hs), C28H45O2*, charge 0, SMILES [*]C(=O)O[C@H]1CC[C@@]2(C)C(=CC[C@H]3[C@@H]4CC[C@H]([C@H](C)CCCC(C)C)[C@@]4(C)CC[C@@H]32)C1
- 1-Heptadecanoylglycerophosphoethanolamine (C17:0 Pe) (MNXM744824; biggM:pe17_hs), C22H46NO7P, charge 0, SMILES CCCCCCCCCCCCCCCCC(=O)OCC(O)COP(=O)(O)OCCN
- cholesterol (MNXM726122; chebi:16113), C27H46O, charge 0, SMILES CC(C)CCC[C@@H](C)[C@H]1CC[C@H]2[C@@H]3CC=C4C[C@@H](O)CC[C@]4(C)[C@H]3CC[C@]12C
- 1,2-distearoylphosphatidylethanolamine (MNXM733922; chebi:47764), C41H82NO8P, charge 0, SMILES CCCCCCCCCCCCCCCCCC(=O)OCC(COP(=O)(O)OCCN)OC(=O)CCCCCCCCCCCCCCCCC

The same reaction in each source database:
- VMH LCAT48e: cholesterol + phosphatidylethanolamine => cholesterol ester + 1-Heptadecanoylglycerophosphoethanolamine (C17:0 Pe)
